Other reactions (part 2 of 36)

ModelSEED model template for mycobacteria. Each reaction is followed by the functional roles that bring it into a model.

H+ + Carboxyphosphonoenolpyruvate <=> CO2 + (Hydroxyphosphinyl)pyruvate (rxn03501; conditional)
H2O + Lacto-N-tetraose <=> Lacto-N-biose + beta-D-Gal-(1->4)-D-Glc (rxn03502; conditional)
H2O + Phthalylamide <=> Phthalate + Substituted amine (rxn03503; conditional)
H2O + Methylenediurea <=> NH3 + N-(Carboxyaminomethyl)urea (rxn03506; conditional)
2 H+ + N-(Carboxyaminomethyl)urea <=> CO2 + N-(Aminomethyl)urea (rxn03507; conditional)
H+ + 2-Aryl-2-methylmalonate <=> CO2 + 2-Arylpropionate (rxn03509; conditional)
16-alpha-Hydroxypregnenolone <=> H2O + 16,17-Didehydropregnenolone (rxn03510; conditional)
H2O + NADP + Pyrogallol <=> NADPH + O2 + H+ + Resorcin (rxn03564; gapfilling)
H2O + DNTP <=> H+ + H2S + Paraoxon (rxn03572; gapfilling)
H2O + 2-Hydroxy-5-methyl-cis,cis-muconic semialdehyde <=> Formate + H+ + 2-Oxohex-trans-4-enoate (rxn03608; conditional)
NAD + cis-1,2-Dihydroxy-1,2-dihydrodibenzothiophene <=> NADH + H+ + 1,2-Dihydroxydibenzothiophene (rxn03621; conditional)
NAD + (1S,3R,4S)-3,4-Dihydroxycyclohexane-1-carboxylate <=> NADH + H+ + (1S,4S)-4-Hydroxy-3-oxocyclohexane-1-carboxylate (rxn03626; conditional)
  requires: hydroxycyclohexanecarboxylate dehydrogenase (EC 1.1.1.166)
O2 + 8'-apo-beta-Carotenol <=> 14'-apo-beta-Carotenal + 2-Methyl-6-oxohepta-2,4-dienal (rxn03629; gapfilling)
H2O + O2 + N-Methylputrescine <=> NH3 + H2O2 + 4-Methylaminobutanal (rxn03639; conditional)
H+ + Methylmalonyl-CoA <=> CO2 + Propionyl-CoA (rxn03674; conditional)
O2 + 2 2,4,5-Trichlorophenoxyacetic acid <=> 2 Glyoxalate + 2 2,4,5-Trichlorophenol (rxn03718; gapfilling)
O2 + 2 Ethylenzene <=> 2 1-Phenylethanol (rxn03725; gapfilling)
H2O + 12-Dehydrotetracycline <=> Oxytetracycline (rxn03759; gapfilling)
H2O + NADP + 4-Hydroxy-6-methylpretetramide <=> NADPH + H+ + 4-Dedimethylamino-4-oxo-anhydrotetracycline (rxn03760; gapfilling)
CO2 + Styrene <=> 3-Isochromanone (rxn03828; gapfilling)
H2O + 6-Oxo-2-hydroxycyclohexane-1-carboxyl-CoA <=> H+ + 3-Hydroxypimelyl-CoA (rxn03872; conditional)
H2O + 6-Hydroxycyclohex-1-enecarbonyl-CoA <=> 2,6-Dihydroxycyclohexane-1-carboxyl-CoA (rxn03881; conditional)
NAD + Sulcatol <=> NADH + H+ + Sulcatone (rxn03948; conditional)
  requires: sulcatone reductase (EC 1.1.1.260)
NADP + 1,5-Anhydroglucitol <=> NADPH + H+ + 1,5-Anhydro-D-fructose (rxn03952; conditional)
  requires: 1,5-anhydro-D-fructose reductase (EC 1.1.1.263)
NAD + 2-(R)-Hydroxypropyl-CoM <=> NADH + H+ + 2-Oxopropyl-CoM (rxn03959; conditional)
  requires: 2-(R)-hydroxypropyl-CoM dehydrogenase (EC 1.1.1.268)
NAD + 2-(S)-Hydroxypropyl-CoM <=> NADH + H+ + 2-Oxopropyl-CoM (rxn03960; conditional)
  requires: 2-(S)-hydroxypropyl-CoM dehydrogenase (EC 1.1.1.269)
NADP + Lophenol <=> NADPH + H+ + 4alpha-Methyl-5alpha-cholest-7-en-3-one (rxn03961; conditional)
  requires: 3-keto-steroid reductase (EC 1.1.1.270)
NADP + (S)-3-Sulfolactate <=> NADPH + H+ + 3-Sulfopyruvate (rxn03964; conditional)
  requires: (R)-2-hydroxyacid dehydrogenase (EC 1.1.1.272)
NADP + CoA + GSH <=> NADPH + H+ + CoA-glutathione (rxn03980; conditional)
O2 + 3-Hydroxy-1H-quinolin-4-one <=> CO + Formylanthranilate (rxn03985; gapfilling)
O2 + 3-Hydroxy-2-methyl-1H-quinolin-4-one <=> CO + N-Acetylanthranilate (rxn03986; gapfilling)
NADH + O2 + H+ + Propene <=> H2O + NAD + (R)-1,2-Epoxypropane (rxn03994; conditional)
NADH + O2 + H+ + Propene <=> H2O + NAD + (S)-1,2-Epoxypropane (rxn03995; conditional)
NADPH + O2 + H+ + 4,4-Dimethyl-5alpha-cholest-7-en-3beta-ol <=> H2O + NADP + 4beta-Hydroxymethyl-4alpha-methyl-5alpha-cholest-7-en-3beta-ol (rxn04001; conditional)
H2O + NAD + Phosphonate <=> NADH + Phosphate + 2 H+ (rxn04004; conditional)
S-Adenosyl-L-methionine + 2,4,6-Trichlorophenol <=> S-Adenosyl-homocysteine + 2,4.6-Trichloroanisole (rxn04008; conditional)
L-threo-3-Hydroxyaspartate <=> NH3 + Oxaloacetate (rxn04011; conditional)
2-(R)-Hydroxypropyl-CoM <=> CoM + (R)-1,2-Epoxypropane (rxn04014; conditional)
2-(S)-Hydroxypropyl-CoM <=> CoM + (S)-1,2-Epoxypropane (rxn04015; conditional)
S-Adenosyl-L-methionine + trans-Aconitate <=> S-Adenosyl-homocysteine + (E)-2-(Methoxycarbonylmethyl)butenedioate (rxn04017; conditional)
H2O + S-Adenosyl-L-methionine + Cobalt-precorrin 5 <=> S-Adenosyl-homocysteine + 2 H+ + Acetaldehyde + Cobalt-precorrin 6 (rxn04049; conditional)
2 S-Adenosyl-L-methionine + Cobalt-precorrin 6B <=> CO2 + 2 S-Adenosyl-homocysteine + H+ + Cobalt-precorrin 8 (rxn04051; conditional)
H2O + O2 + N-Ethylglycine <=> H2O2 + Glyoxalate + Ethylamine (rxn04094; conditional)
NADP + 3beta-Hydroxy-5beta-pregnane-20-one <=> NADPH + H+ + 5beta-Pregnane-3,20-dione (rxn04141; conditional)
  requires: 3beta-hydroxy-5beta-steroid dehydrogenase (EC 1.1.1.277)
2 S-Adenosyl-L-methionine + dTDP-3-amino-3,4,6-trideoxy-D-glucose <=> 2 S-Adenosyl-homocysteine + 2 H+ + dTDP-D-desosamine (rxn04289; gapfilling)
NADPH + 2 H+ + Dehydroferreirin <=> NADP + Ferreirin (rxn04418; conditional)
H+ + 2-Decarboxytetrangomycin <=> CO2 + Tetrangomycin (rxn04484; gapfilling)
100-1 + dTDP-beta-D-olivose <=> H+ + dTDP + Urdamycin B (rxn04495; gapfilling)
104-2 + dTDP-beta-D-olivose + dTDP-beta-L-rhodinose <=> 2 H+ + 2 dTDP + 124-1 (rxn04497; gapfilling)
Urdamycinone F + dTDP-beta-D-olivose + 2 dTDP-beta-L-rhodinose <=> 3 H+ + 3 dTDP + Urdamycin F (rxn04499; gapfilling)
Urdamycin G + dTDP-beta-D-olivose <=> H+ + dTDP + Urdamycin A (rxn04503; gapfilling)
3 H+ + Tetracenomycin F2 <=> CO + Tetracenomycin M (rxn04537; gapfilling)
H+ + Tetracenomycin F1 <=> CO2 + Decarboxytetracenomycin F1 (rxn04539; gapfilling)
H+ + Tetracenomycin D3 <=> CO2 + Tetracenomycin D1 (rxn04542; gapfilling)
H+ + Tetracenomycin B3 <=> CO2 + Tetracenomycin B1 (rxn04543; gapfilling)
ATP + 3-Dimethylallyl-4-hydroxybenzoate + 3-Amino-4,7-dihydroxy-8-methylcoumarin <=> PPi + AMP + Novobiocic acid (rxn04585; gapfilling)
H+ + 3-Dimethylallyl-4-hydroxybenzoate + 3-Amino-4,7-dihydroxy-8-chlorocoumarin <=> H2O + Chlorobiocic acid (rxn04591; gapfilling)
H2O + 2-Chloro-3-oxoadipate <=> Succinate + H+ + Chloroacetic acid (rxn04670; gapfilling)
CO2 + Tetralin <=> H+ + 5,6,7,8-Tetrahydro-2-naphthoic acid (rxn04710; gapfilling)
ATP + Lombricine <=> ADP + H+ + N-Phospholombricine (rxn04785; conditional)
H2O + 2-(S-Glutathionyl)acetyl chloride <=> 2 H+ + Cl- + 2-S-Glutathionyl acetate (rxn04900; gapfilling)
NADP + 3beta-Hydroxy-5alpha-pregnane-20-one <=> NADPH + H+ + 5alpha-Pregnane-3,20-dione (rxn04936; conditional)
  requires: 3beta-hydroxy-5alpha-steroid dehydrogenase (EC 1.1.1.278)
NADP + Lactaldehyde <=> NADPH + H+ + 2-Oxopropanal (rxn04937; conditional)
  requires: methylglyoxal reductase (NADPH-dependent) (EC 1.1.1.283)
NAD + L-Iditol <=> NADH + H+ + L-Sorbose (rxn04943; conditional)
  requires: L-iditol 2-dehydrogenase (EC 1.1.1.14)
NAD + L-Hydroxyproline <=> NADH + 2 H+ + 4-Oxoproline (rxn04944; conditional)
  requires: 4-oxoproline reductase (EC 1.1.1.104)
O2 + L-2-Hydroxyphytanate <=> H2O2 + 2-Oxophytanate (rxn04949; conditional)
  requires: hydroxyphytanate oxidase (EC 1.1.3.27)
O2 + Xylitol <=> H2O2 + Xylose (rxn04950; conditional)
  requires: alditol oxidase (EC 1.1.3.41)
NADH + O2 + H+ <=> NAD + H2O2 (rxn04957; conditional)
  requires: NAD(P)H oxidase (EC 1.6.3.1)
NADPH + O2 + H+ <=> NADP + H2O2 (rxn04958; conditional)
  requires: NAD(P)H oxidase (EC 1.6.3.1)
NADP + 2 CoA <=> NADPH + H+ + CoA-disulfide (rxn04960; conditional)
O2 + Acetylacetone <=> Acetate + H+ + 2-Oxopropanal (rxn04964; conditional)
  requires: acetylacetone-cleaving enzyme (EC 1.13.11.50)
NADPH + O2 + H+ + 2,3,5,6-Tetrachlorophenol <=> H2O + NADP + Tetrachlorohydroquinone (rxn04972; conditional)
NADH + O2 + H+ + Propene <=> H2O + NAD + 1,2-Epoxypropane (rxn04973; conditional)
NADPH + O2 + H+ + Phenylacetone <=> H2O + NADP + benzylacetate (rxn04980; conditional)
NADPH + O2 + H+ + Taurochenodeoxycholate <=> H2O + NADP + Taurohyocholate (rxn04984; conditional)
  requires: taurochenodeoxycholate 6alpha-hydroxylase (EC 1.14.13.97)
2 alpha,alpha'-Trehalose 6-mycolate <=> TRHL + alpha,alpha'-Trehalose 6,6'-bismycolate (rxn05015; conditional)
Phosphate + 2-alpha-D-Glucosyl-D-glucose <=> D-Glucose + beta-D-Glucose 1-phosphate (rxn05025; conditional)
H2O + 5'-Ribonucleotide <=> Phosphate + Ribonucleoside (rxn05050; conditional)
H2O + N8-Acetylspermidine <=> Acetate + Spermidine (rxn05052; conditional)
H2O + N-Acetylphenylethylamine <=> Acetate + Phenethylamine (rxn05053; conditional)
H2O + Cyanuric acid <=> CO2 + Biuret (rxn05057; conditional)
7alpha,12alpha-Dihydroxy-3-oxochol-4-enoate <=> H2O + 12alpha-Hydroxy-3-oxochola-4,6-dienoate (rxn05066; conditional)
3 O2 + 6-(2-Amino-2-carboxyethyl)-7,8-dioxo-7,8-dihydroquinoline-2,4- dicarboxylate <=> 2 H2O + 2 H2O2 + H+ + Pyrroloquinoline-quinone (rxn05086; gapfilling)
H2O + O2 + Prenyl-L-cysteine <=> H2O2 + L-Cysteine + Prenal (rxn05089; conditional)
O2 + D-Tryptophan <=> N-Formyl-D-kynurenine (rxn05090; conditional)
  requires: indoleamine 2,3-dioxygenase (EC 1.13.11.52)
NADPH + O2 + H+ + Isoflavone <=> H2O + NADP + 2'-Hydroxyisoflavone (rxn05099; conditional)
S-Adenosyl-L-methionine + 7-Hydroxyisoflavone <=> S-Adenosyl-homocysteine + 7-Methoxyisoflavone (rxn05102; conditional)
H2O + Dinucleotide <=> 2 H+ + 2 Mononucleotide (rxn05763; conditional)
O2 + 4 R'C(R)SH <=> 2 H2O + 2 R'C(R)S-S(R)CR' (rxn05764; conditional)
ATP + Nucleoside phosphate <=> ADP + NDP (rxn05814; conditional)
ATP + RNA <=> PPi + AMP + RNA(circular) (rxn05841; conditional)
  requires: RNA ligase (ATP) (EC 6.5.1.3)
H2O + Acyl phosphate <=> Phosphate + Carboxylic acid (rxn05854; conditional)
H2O + 5'-Acylphosphoadenosine <=> AMP + Carboxylic acid + H+ (rxn05855; conditional)
H2O + 3-Acylpyruvate <=> Pyruvate + Carboxylic acid (rxn05856; conditional)
H2O + S-Acylglutathione <=> GSH + Carboxylic acid (rxn05858; conditional)
NAD + Secondary alcohol <=> NADH + H+ + Ketone (rxn05872; conditional)
  requires: alcohol dehydrogenase (EC 1.1.1.1)
NADP + 1-Alcohol <=> NADPH + H+ + RCHO (rxn05873; conditional)
  requires: alcohol dehydrogenase (NADP+) (EC 1.1.1.2) OR alcohol dehydrogenase [NAD(P)+] (EC 1.1.1.71)
H2O + Phosphate monoester <=> Phosphate + Alcohol + H+ (rxn05874; conditional)
H2O + Carboxylic ester <=> Carboxylic acid + Alcohol (rxn05878; conditional)
O2 + 1-Alcohol <=> H2O2 + RCHO (rxn05883; conditional)
  requires: alcohol oxidase (EC 1.1.3.13)
H2O + 3-Chloro-D-alanine <=> NH3 + Pyruvate + H+ + Cl- (rxn05922; conditional)
  requires: 3-chloro-D-alanine dehydrochlorinase (EC 4.5.1.2)
H2O + H+ + N-Acyl-L-amino acid <=> Carboxylic acid + L-Amino acid (rxn05953; conditional)
H2O + O2 + N-Methyl-L-amino acid <=> H2O2 + Formaldehyde + L-Amino acid (rxn05954; conditional)
H2O + 4-Chlorobenzoate <=> H+ + Cl- + 4-Hydroxybenzoate (rxn05961; conditional)
  requires: 4-chlorobenzoate dehalogenase (EC 3.8.1.6)
H2O + NAD + 2-Oxoaldehyde <=> NADH + 2 H+ + 2-Oxo acid (rxn05975; conditional)
H2O + NADP + 2-Oxoaldehyde <=> NADPH + 2 H+ + 2-Oxo acid (rxn05976; conditional)
O2 + (S)-2-Hydroxyacid <=> H2O2 + H+ + 2-Oxo acid (rxn05979; conditional)
  requires: (S)-2-hydroxy-acid oxidase (EC 1.1.3.15)
(2R,3S)-2,3-Dimethylmalate <=> Pyruvate + Propionate (rxn05988; gapfilling)
H2O + beta-L-Arabinoside <=> Alcohol + L-Arabinose (rxn06035; conditional)
H2O + O2 + RCH2NH2 <=> NH3 + H2O2 + RCHO (rxn06056; conditional)
  requires: monoamine oxidase (EC 1.4.3.4)
H2O + Anilide <=> Carboxylic acid + Aniline (rxn06058; conditional)
H2O + NAD + Long-chain aldehyde <=> NADH + H+ + Long-chain carboxylate (rxn06082; conditional)
H2O + 2 H+ + N-Carbamoyl-D-amino acid <=> CO2 + NH3 + D-Amino acid (rxn06123; conditional)
  requires: N-carbamoyl-D-amino-acid hydrolase (EC 3.5.1.77)
H2O + 3'-Phosphopolynucleotide <=> Phosphate + Polynucleotide (rxn06142; conditional)
H2O + 5'-Phosphopolynucleotide <=> Phosphate + Polynucleotide (rxn06143; conditional)
O2 + Secondary alcohol <=> H2O2 + Ketone (rxn06147; conditional)
  requires: secondary-alcohol oxidase (EC 1.1.3.18)
H2O + 2-Deoxy-alpha-D-glucoside <=> Alcohol + 2-Deoxy-D-glucose (rxn06184; conditional)
H2O + L-2-Amino-4-chloropent-4-enoate <=> NH3 + H+ + Cl- + Oxopent-4-enoate (rxn06188; conditional)
  requires: L-2-amino-4-chloropent-4-enoate dehydrochlorinase (EC 4.5.1.4)
H2O + Protein glutamine <=> NH3 + Protein glutamate (rxn06194; conditional)
N-Acyl-D-glucosamine <=> N-Acyl-D-mannosamine (rxn06208; conditional)
ATP + 2-Glyceride <=> ADP + H+ + 2-Acyl-sn-glycerol 3-phosphate (rxn06234; conditional)
  requires: acylglycerol kinase (EC 2.7.1.94)
Phosphate + N-Acylneuraminate 9-phosphate <=> H2O + Phosphoenolpyruvate + N-Acyl-D-mannosamine 6-phosphate (rxn06239; conditional)
S-Adenosyl-L-methionine + Amine <=> S-Adenosyl-homocysteine + Methylated amine (rxn06248; conditional)
  requires: amine N-methyltransferase (EC 2.1.1.49)
NAD + Alditol <=> NADH + H+ + Aldose (rxn06252; conditional)
  requires: aldehyde reductase (EC 1.1.1.21)
NADP + Alditol <=> NADPH + H+ + Aldose (rxn06253; conditional)
  requires: aldehyde reductase (EC 1.1.1.21)
NADH + O2 + H+ + Alkene <=> H2O + NAD + Epoxide (rxn06255; conditional)
Monocarboxylic acid amide <=> H2O + R-CN (rxn06258; conditional)
NAD + D-Aldose <=> NADH + H+ + Gluconolactone (rxn06263; conditional)
  requires: aldose 1-dehydrogenase (EC 1.1.1.121)
H2O + NADP + (-)-Medicarpin <=> NADPH + H+ + Vestitone (rxn06278; conditional)
  requires: pterocarpin synthase (EC 1.1.1.246)
H2O + S-Alkyl-L-cysteine <=> NH3 + Pyruvate + Alkyl thiol (rxn06282; conditional)
  requires: S-alkylcysteine lyase (EC 4.4.1.6)
DNA 4,6-diamino-5-formamidopyrimidine <=> H2O + H+ + DNA adenine (rxn06284; conditional)
ATP + Tropomyosin <=> ADP + H+ + O-Phosphotropomyosin (rxn06290; conditional)
S-Adenosyl-L-methionine + DNA cytosine <=> S-Adenosyl-homocysteine + H+ + DNA N4-methylcytosine (rxn06293; conditional)
S-Adenosyl-L-methionine + tRNA uridine <=> H+ + 5-Methylthioadenosine + tRNA 3-(3-amino-3-carboxypropyl)-uridine (rxn06297; conditional)
tRNA uridine <=> tRNA pseudouridine (rxn06298; conditional)
S-Adenosyl-L-methionine + Nocardicin E <=> H+ + 5-Methylthioadenosine + Isonocardicin A (rxn06304; conditional)
H2O + Plasmenylcholine <=> 1-Alkenylglycerophosphocholine + Alkanate (rxn06312; gapfilling)
ADP + beta-L-Aldose 1-phosphate <=> Phosphate + ADP-aldose (rxn06322; conditional)
H2O + alpha-L-Fucoside <=> Alcohol + L-Fucose (rxn06328; conditional)
UDP-glucose + H+ + Polyprenyl phosphate <=> UDP + Polyprenylphosphate-glucose (rxn06338; conditional)
NADP + 11beta-Hydroxysteroid <=> NADPH + H+ + 11-Oxosteroid (rxn06341; conditional)
  requires: 11beta-hydroxysteroid dehydrogenase (EC 1.1.1.146)
(R)-3-Hydroxyacyl-CoA <=> H2O + cis-2,3-Dehydroacyl-CoA (rxn06347; conditional)
H2O + 6-Phospho-beta-D-galactoside <=> Alcohol + 6-Phospho-D-galactose (rxn06349; conditional)
ATP + beta-Adrenergic receptor <=> ADP + H+ + Phospho-beta-adrenergic receptor (rxn06357; conditional)
S-Adenosyl-L-methionine + Phospholipid olefinic fatty acid <=> S-Adenosyl-homocysteine + H+ + Phospholipid methylene fatty acid (rxn06372; conditional)
S-Adenosyl-L-methionine + Phospholipid olefinic fatty acid <=> S-Adenosyl-homocysteine + H+ + Phospholipid cyclopropane fatty acid (rxn06373; conditional)
H2O + H+ + S-Aryl-L-cysteine <=> NH3 + Pyruvate + RSH (rxn06404; conditional)
NADP + R-CHOH-R' <=> NADPH + H+ + R-CO-R' (rxn06412; conditional)
  requires: carbonyl reductase (NADPH) (EC 1.1.1.184)
NAD + L-Glycol <=> NADH + H+ + 2-Hydroxycarbonyl compound (rxn06416; conditional)
  requires: L-glycol dehydrogenase (EC 1.1.1.185)
NADP + L-Glycol <=> NADPH + H+ + 2-Hydroxycarbonyl compound (rxn06417; conditional)
  requires: L-glycol dehydrogenase (EC 1.1.1.185)
ATP + NH3 + Diphthine <=> ADP + Phosphate + H+ + Diphthamide (rxn06425; conditional)
UDP-glucose + Glycogenin <=> UDP + H+ + alpha-D-Glucosylglycogenin (rxn06453; conditional)
PPi + Nebularine <=> Phosphate + H+ + Purine mononucleotide (rxn06458; conditional)
H2O + 1,4-Lactone <=> H+ + 4-Hydroxyacid (rxn06461; conditional)
H+ + Protoaphin aglucone <=> H2O + Xanthoaphin (rxn06468; conditional)
S-Adenosyl-L-methionine + m7G(5')pppAm <=> S-Adenosyl-homocysteine + H+ + m7G(5')pppm6Am (mRNA containing an N6,2'-O-dimethyladenosine cap) (rxn06484; conditional)
Base Q + tRNA guanine <=> Guanine + tRNA queuine (rxn06485; conditional)
UDP-glucose + Anthocyanidin <=> UDP + H+ + Anthocyanidin-3-O-D-glucoside (rxn06487; conditional)
H2O + Deoxylimonate <=> H+ + Deoxylimononic acid D-ring-lactone (rxn06488; conditional)
H2O + Monoamide of a dicarboxylic acid <=> NH3 + Dicarboxylate (rxn06489; conditional)
ATP + 5'-Dephospho-DNA <=> ADP + 5'-Phospho-DNA (rxn06503; conditional)
S-Alkyl-L-cysteine S-oxide <=> Dehydroalanine + Alkyl sulfenate (rxn06517; conditional)
H2O + H+ + Monocarboxylic acid amide <=> NH3 + Carboxylic acid (rxn06522; conditional)
NAD + Protein dithiol <=> NADH + H+ + Protein disulfide (rxn06525; conditional)
S-Adenosyl-L-methionine + Histone-L-lysine <=> S-Adenosyl-homocysteine + H+ + Histone N6-methyl-L-lysine (rxn06537; conditional)
ATP + O-Alkylglycerone <=> ADP + H+ + O-Alkylglycerone phosphate (rxn06539; conditional)
GSH + [Glu(-Cys)]n-Gly <=> Glycine + [Glu(-Cys)]n+1-Gly (rxn06540; conditional)
Alkylamine + Protein glutamine <=> NH3 + Protein N5-alkylglutamine (rxn06546; conditional)
H2O + [Pyruvate kinase] phosphate <=> Phosphate + H+ + [Pyruvate kinase] (rxn06550; conditional)
D-Glutamine + D-Glutamyl-peptide <=> NH3 + H+ + 5-Glutamyl-D-glutamyl-peptide (rxn06555; gapfilling)
ATP + Myosin heavy chain <=> ADP + H+ + Myosin heavy-chain phosphate (rxn06560; conditional)
O2 + Peptide tryptophan <=> Peptide formylkynurenine (rxn06561; conditional)
  requires: peptide-tryptophan 2,3-dioxygenase (EC 1.13.11.26)
UDP-glucose + (Glycerophosphate)n <=> UDP + alpha-D-Glucosylpoly(glycerol phosphate) (rxn06565; conditional)
S-Adenosyl-L-methionine + Calmodulin L-lysine <=> S-Adenosyl-homocysteine + H+ + Calmodulin N6-methyl-L-lysine (rxn06570; conditional)
H2O + N5-Acyl-L-ornithine ester <=> Alcohol + H+ + N5-Acyl-L-ornithine (rxn06573; conditional)
UDP-glucose + N6-Alkylaminopurine <=> UDP + H+ + N6-Alkylaminopurine-7-beta-D-glucoside (rxn06574; conditional)
H2O + S-(2-Hydroxyacyl)glutathione <=> GSH + 2-Hydroxy carboxylate (rxn06584; conditional)
S-Adenosyl-L-methionine + Cytochrome c L-lysine <=> S-Adenosyl-homocysteine + H+ + Cytochrome c N6-methyl-L-lysine (rxn06602; conditional)
ATP + CoA + alpha,omega-Dicarboxylic acid <=> PPi + AMP + omega-Carboxyacyl-CoA (rxn06607; conditional)
S-Adenosyl-L-methionine + Protein L-isoaspartate <=> S-Adenosyl-homocysteine + Protein L-isoaspartate methyl ester (rxn06614; conditional)
H2O + alpha-Amino acid ester <=> Alcohol + H+ + alpha-Amino acid (rxn06615; conditional)
H2O + N-Substituted aminoacyl-tRNA <=> H+ + tRNA + N-Substituted amino acid (rxn06624; conditional)
H2O + O2 + Peptidyl-L-lysyl-peptide <=> NH3 + H2O2 + Peptidyl-allysyl-peptide (rxn06625; conditional)
  requires: protein-lysine 6-oxidase (EC 1.4.3.13)
ATP + H+ + Deoxynucleoside phosphate <=> ADP + Deoxynucleoside diphosphate (rxn06630; conditional)
Peptidylproline (omega=180) <=> Peptidylproline (omega=0) (rxn06633; conditional)
  requires: peptidylprolyl isomerase (EC 5.2.1.8)
ATP + RNA 3'-terminal-phosphate <=> PPi + AMP + RNA terminal-2',3'-cyclic-phosphate (rxn06634; conditional)
  requires: RNA-3'-phosphate cyclase (EC 6.5.1.4)
PPi + Microsomal-membrane protein <=> Phosphate + H+ + O-Phospho-microsomal-membrane protein (rxn06645; conditional)
Protein L-cysteine + DNA containing 6-O-methylguanine <=> Protein S-methyl-L-cysteine + DNA containing guanine (rxn06647; conditional)
H2O + alpha-N-Peptidyl-L-glutamine <=> NH3 + alpha-N-Peptidyl-L-glutamate (rxn06658; conditional)
H2O + 1-Alkyl-sn-glycero-3-phosphoethanolamine <=> H+ + Aminoethanol + 1-Alkyl-sn-glycero-3-phosphate (rxn06665; conditional)
ATP + [Isocitrate dehydrogenase (NADP+)] <=> ADP + H+ + [Isocitrate dehydrogenase (NADP+)] phosphate (rxn06680; conditional)
H2O + Protein alpha-D-glucosyl-1,2-beta-D-galactosyl-L-hydroxylysine <=> D-Glucose + Protein beta-D-galactosyl-L-hydroxylysine (rxn06713; conditional)
  requires: protein-glucosylgalactosylhydroxylysine glucosidase (EC 3.2.1.107)
NADPH + O2 + MPTP <=> H2O + NADP + 1-Methyl-4-phenyl-1,2,3,6-tetrahydropyridine N-oxide (rxn06719; conditional)
Peptidyl-tRNA + Aminoacyl-tRNA <=> H+ + tRNA + Peptidyl-aminoacyl-tRNA (rxn06764; conditional)
S-Adenosyl-L-methionine + [Cytochrome c] methionine <=> S-Adenosyl-homocysteine + [Cytochrome c] S-methylmethionine (rxn06769; conditional)
S-Adenosyl-L-methionine + Histone-arginine <=> S-Adenosyl-homocysteine + H+ + Histone-N(omega)-methylarginine (rxn06770; conditional)
S-Adenosyl-L-methionine + [Myelin basic protein]-arginine <=> S-Adenosyl-homocysteine + H+ + [Myelin basic protein]-N(omega)-methylarginine (rxn06771; conditional)
1-Radyl-2-lyso-sn-glycero-3-phosphoethanolamine + 1-Radyl-2-acyl-sn-glycero-3-phosphocholine <=> 1-Alkyl-sn-glycero-3-phosphocholine + 1-Alkyl-2-acylglycerophosphoethanolamine (rxn06772; conditional)
2-Acetyl-1-alkyl-sn-glycero-3-phosphocholine + 1-Radyl-2-acyl-sn-glycero-3-phospholipid <=> 1-Alkyl-sn-glycero-3-phosphocholine + 1-Radyl-2-acetyl-sn-glycero-3-phospholipid (rxn06773; conditional)
(2S)-2-Methylacyl-CoA <=> (2R)-2-Methylacyl-CoA (rxn06774; conditional)
Undecaprenyl-diphospho-N-acetylmuramoyl-(N-acetylglucosamine)-L-alanyl-D-glutaminyl-L-lysyl-D-alanyl-D-alanine + 5 Glycyl-tRNA(Gly) <=> 5 H+ + Undecaprenyl-diphospho-N-acetylmuramoyl-(N-acetylglucosamine)-L- alanyl-D-glutaminyl-L-lysyl-(glycyl)5-D-alanyl-D-alanine + 5 tRNA(Gly) (rxn06836; gapfilling)
Undecaprenyl-diphospho-N-acetylmuramoyl-(N-acetylglucosamine)-L-alanyl-D-glutaminyl-meso-2,6-diaminopimeloyl-D-alanyl-D-alanine + 5 Glycyl-tRNA(Gly) <=> 5 H+ + Undecaprenyl-diphospho-N-acetylmuramoyl-(N-acetylglucosamine)-L- alanyl-D-glutaminyl-meso-2,6-diaminopimeloyl-(glycyl)5-D-alanyl-D- alanine + 5 tRNA(Gly) (rxn06838; gapfilling)
UDP + H+ + TGDG <=> UDP-galactose + DGDG (rxn06849; gapfilling)
UDP + H+ + Gal-alpha1->3(Fuc-alpha1->2)Gal-beta1->3GlcNAc-beta1->3LacCer <=> UDP-galactose + Fuc-alpha1->2Gal-beta1->3GlcNAc-beta1->3Gal-beta1->4Glc-beta1-1'Cer (rxn06856; gapfilling)
UDP-glucose + 1,2-Diacyl-3-O-(alpha-D-glucopyranosyl)-sn-glycerol <=> UDP + H+ + Glcalpha1->2Glcalpha1->3acyl2Gro (rxn06869; conditional)
Protein serine <=> [Protein]-D-serine (rxn06870; conditional)
S-Adenosyl-L-methionine + [Ribulose-1,5-bisphosphate-carboxylase]-lysine <=> S-Adenosyl-homocysteine + H+ + [Ribulose-1,5-bisphosphate-carboxylase]-N6-methyl-L-lysine (rxn06871; conditional)
3-Chloro-cis,cis-muconate <=> Cl- + 4-Carboxymethylenebut-2-en-4-olide (rxn06910; conditional)
O2 + 2 Ethylenzene <=> 2 (S)-1-Phenylethanol (rxn06913; gapfilling)
H2O + Formyl-L-methionyl peptide <=> Formate + Methionyl peptide (rxn06947; conditional)
H2O + 2 H+ + N-Carbamoyl-L-amino acid <=> CO2 + NH3 + L-Amino acid (rxn06968; conditional)
2 H2O + 3-(Acyloxy)acyl group of bacterial toxin <=> 2 Carboxylic acid + 3-Hydroxyacyl group of bacterial toxin (rxn06969; conditional)
H2O + H+ + Amidines <=> NH3 + Amide (rxn07059; gapfilling)
2 NADPH + 2 O2 + 2 H+ + Luteolin <=> 2 H2O + 2 NADP + Myricetin (rxn07115; conditional)
NADH + H+ + 3,5,7,9,11,13,15-Heptaoxo-hexadecanoyl-[acp] <=> NAD + 3,5,7,11,13,15-Heptaoxo-9-hydroxy-hexadecanoyl-[acp] (rxn07128; gapfilling)
NADH + H+ + 3,5,7,9,11,13,15-Heptaoxo-heptadecanoyl-[acp] <=> NAD + 3,5,7,11,13,15-Heptaoxo-9-hydroxy-heptadecanoyl-[acp] (rxn07129; gapfilling)
NADH + H+ + 3,5,7,9,11,13,15-Heptaoxo-octadecanoyl-[acp] <=> NAD + 3,5,7,11,13,15-Heptaoxo-9-hydroxy-octadecanoyl-[acp] (rxn07130; gapfilling)
NADH + H+ + 3,5,7,9,11,13,15,17,19-Nonaoxo-eicosanoyl-[acp] <=> NAD + 9-Hydroxy-3,5,7,11,13,15,17,19-nonaoxo-eicosanoyl-[acp] (rxn07136; gapfilling)
NADH + H+ + 3,5,7,9,11,13,15,17,19-Nonaoxo-henicosanoyl-[acp] <=> NAD + 9-Hydroxy-3,5,7,11,13,15,17,19-nonaoxo-henicosanoyl-[acp] (rxn07137; gapfilling)
NADH + H+ + 3,5,7,9,11,13,15,17,19-Nonaoxo-docosanoyl-[acp] <=> NAD + 9-Hydroxy-3,5,7,11,13,15,17,19-nonaoxo-docosanoyl-[acp] (rxn07138; gapfilling)
S-Adenosyl-L-methionine + Pyrrole-2-carboxyl-[pcp] <=> S-Adenosyl-homocysteine + H+ + 5-Methyl-pyrrole-2-carboxyl-[pcp] (rxn07153; gapfilling)
S-Adenosyl-L-methionine + beta-Keto-L-tyrosyl-[pcp] <=> S-Adenosyl-homocysteine + H+ + 3-Methyl-beta-keto-L-tyrosyl-[pcp] (rxn07157; gapfilling)
H2O + 1-Phosphatidyl-1D-myo-inositol 3,4-bisphosphate <=> Phosphate + Phosphatidylinositol 4-phosphate (rxn07174; conditional)
S-Adenosyl-L-methionine + [Cytochrome c]-arginine <=> S-Adenosyl-homocysteine + H+ + [Cytochrome c]-N(omega)-methylarginine (rxn07215; conditional)
H2O + (9S,10S)-10-Hydroxy-9-(phosphonooxy)octadecanoate <=> Phosphate + (9S,10S)-9,10-Dihydroxyoctadecanoate (rxn07413; conditional)
H2O + Protein-Nomega-(ADP-D-ribosyl)-L-arginine <=> ADPribose + L-Arginyl-protein (rxn07443; conditional)
H2O + Protein-Nomega-(ADP-D-ribosyl)-L-arginine <=> ADPribose + L-Arginyl-protein (rxn07443; gapfilling)
H2O + cis-Stilbene oxide <=> (+)-(1R,2R)-1,2-Diphenylethane-1,2-diol (rxn07444; conditional)
  requires: microsomal epoxide hydrolase (EC 3.3.2.9)
Aliphatic aldoxime <=> H2O + Aliphatic nitrile (rxn07453; gapfilling)
H2O + Undecaprenyl phosphate alpha-L-Ara4FN <=> Formate + Undecaprenyl phosphate alpha-L-Ara4N (rxn07477; conditional)
13(S)-HPOT <=> H2O + Etherolenic acid (rxn07661; gapfilling)
H2O + 4-Amino-2-methyl-5-diphosphomethylpyrimidine <=> Phosphate + H+ + 4-Amino-5-phosphomethyl-2-methylpyrimidine (rxn07971; gapfilling)
H2O + NAD + AIR <=> NADH + 2 Formate + 4 H+ + 4-Amino-5-phosphomethyl-2-methylpyrimidine (rxn08131; gapfilling)
H2O + L-Prolinylglycine <=> Glycine + 2 H+ + L-Proline (rxn08133; gapfilling)
H2O + Bis(5'-adenosyl) pentaphosphate <=> ATP + ADP + 2 H+ (rxn08137; conditional)
NADP + L-Allothreonine <=> NADPH + H+ + L-2-Amino-acetoacetate (rxn08172; gapfilling)
ATP + H+ + Cbl <=> Calomide + Triphosphate (rxn08194; conditional)
Carnitinyl-CoA <=> D-carnitinyl-CoA (rxn08256; gapfilling)
4-5-dihydroxy-2-3-pentanedione <=> H2O + H+ + 4-hydroxy-5-methyl-3-2H-furanone (rxn08340; gapfilling)
H2O + O2 + 2,3-diketo5-methylthio-1-phosphopentane <=> Phosphate + Formate + 2 H+ + 4-methylthio 2-oxobutyrate (rxn08348; gapfilling)
3 H2O + 2 NAD + 2,3-diketo5-methylthio-1-phosphopentane <=> 2 NADH + Phosphate + Formate + 4 H+ + 4-methylthio 2-oxobutyrate (rxn08349; gapfilling)
Formate + H+ <=> CO2 + H2 (rxn08518; gapfilling)
psicoselysine <=> fructoselysine (rxn08531; gapfilling)
NAD + L-Galactonate <=> NADH + H+ + D-Tagaturonate (rxn08575; gapfilling)
ATP + GDP <=> AMP + Guanosine 3',5'-bis(diphosphate) (rxn08598; gapfilling)
H2O + Glycerophosphoserine <=> L-Serine + H+ + Glycerol-3-phosphate (rxn08668; gapfilling)
H2O + GTP + H+ <=> NH3 + XTP (rxn08679; gapfilling)
H+ + Palmitate + core oligosaccharide lipid A <=> H2O + hepta-acylated core oligosaccharide lipid A (rxn08789; gapfilling)
H2O + 2(alpha-D-Mannosyl-6-phosphate)-D-glycerate <=> Glycerate + D-mannose-6-phosphate (rxn08884; conditional)
  requires: mannosylglycerate hydrolase (EC 3.2.1.170)
two linked disacharide pentapeptide murein units (uncrosslinked, middle of chain) <=> H2O + D-Alanine + two disacharide linked murein units, pentapeptide crosslinked tetrapeptide (A2pm->D-ala) (middle of chain) (rxn08887; gapfilling)
two linked disacharide pentapeptide murein units (uncrosslinked, middle of chain) <=> H2O + Ala-Ala + two disacharide linked murein units, pentapeptide corsslinked tripeptide (A2pm->A2pm) (middle of chain) (rxn08888; gapfilling)
three linked disacharide pentapeptide murein units (uncrosslinked, middle of chain) <=> 2 D-Alanine + three disacharide linked murein units (pentapeptide crosslinked tetrapeptide (A2pm->D-ala) tetrapeptide corsslinked tetrapeptide (A2pm->D-ala)) (middle of chain) (rxn08889; gapfilling)
H2O + two linked disacharide pentapeptide murein units (uncrosslinked, middle of chain) <=> D-Alanine + two linked disacharide pentapeptide and tetrapeptide murein units (uncrosslinked, middle of chain) (rxn08892; gapfilling)
H2O + two linked disacharide pentapeptide murein units (uncrosslinked, middle of chain) <=> Ala-Ala + two linked disacharide pentapeptide and tripeptide murein units (uncrosslinked, middle of chain) (rxn08928; gapfilling)
H2O + O2 + N-Methyltryptophan <=> H2O2 + Formaldehyde + L-Tryptophan (rxn08965; gapfilling)
H2O + 2-Acetamido-5-oxopentanoate <=> Acetate + L-Glutamate5-semialdehyde (rxn08968; gapfilling)
H2O + XTP <=> Phosphate + H+ + XDP (rxn09012; gapfilling)
0.5 O2 + 2-Octaprenylphenol <=> 2-Octaprenyl-6-hydroxyphenol (rxn09044; gapfilling)
3 H2O + 2 ATP + NAD + 2-Octaprenylphenol <=> NADH + 2 ADP + 2 Phosphate + 3 H+ + 2-Octaprenyl-6-hydroxyphenol (rxn09045; gapfilling)
6 H2O + Phytate <=> 6 Phosphate + L-Inositol (rxn09119; gapfilling)
ATP + Phosphate <=> ADP + PPi (rxn09176; gapfilling)
H2O + Phosphonate <=> Phosphate + H+ + H2 (rxn09184; gapfilling)
H2O + L-Threonine phosphate <=> Phosphate + L-Threonine (rxn09212; gapfilling)
(2E)-Decenoyl-[acp] <=> cis-dec-3-enoyl-[acyl-carrier protein] (rxn09280; gapfilling)
ATP + Dephospho-CoA <=> Adenine + 2'-(5''-triphosphoribosyl)-3'-dephospho-CoA (rxn09320; conditional)
H2O + Phosphotyrosine <=> Phosphate + L-Tyrosine (rxn09336; gapfilling)
NAD + D-Gulitol <=> NADH + H+ + L-Sorbose (rxn09395; gapfilling)
NADH + H+ + L-Glutamyl 5-phosphate <=> NAD + Phosphate + L-Glutamate5-semialdehyde (rxn09412; gapfilling)
H2O + 3',5'-Cyclic IMP <=> H+ + IMP (rxn09560; gapfilling)
H2O + 3',5'-Cyclic dAMP <=> H+ + dAMP (rxn09561; gapfilling)
2 H2O + 0.5 O2 + NH3 + Pyridoxal <=> 2 H2O2 + PM (rxn09566; gapfilling)
H+ + 3-Octaprenyl-4-hydroxybenzoate (5 repeating units) <=> CO2 + 2-Octaprenylphenol (5 repeating units) (rxn09569; gapfilling)
S-Adenosyl-L-methionine + 2-Octaprenyl-6-methoxy-1,4-benzoquinol (5 repeating units) <=> S-Adenosyl-homocysteine + H+ + 2-Octaprenyl3-methyl-6-methoxy-1,4-benzoquinol (5 repeating units) (rxn09572; gapfilling)
NADPH + O2 + H+ + Ceramide-1 Sphinganine:n-C26:0) <=> H2O + NADP + Ceramide-2' Sphinganine:n-C26:0OH) (rxn09604; gapfilling)
3 NADPH + 3 O2 + 2 H+ + Lanosterol <=> 4 H2O + 3 NADP + Formate + 4,4-dimethylcholesta-8,14,24-trienol (rxn09617; gapfilling)
NAD + zymosterol intermediate 1 <=> NADH + CO2 + zymosterol intermediate 2 (rxn09625; gapfilling)
ATP + 2 Glycine <=> ADP + Phosphate + H+ + Glycylglycine (rxn09897; gapfilling)
H2O + NAD + undecanal <=> NADH + 2 H+ + undecanoate (rxn09957; gapfilling)
H2O + NAD + Tridecanal <=> NADH + 2 H+ + Tridecanoate (rxn09959; gapfilling)
H2O + NAD + heptadecanal <=> NADH + 2 H+ + heptadecanoate (C17:0) (rxn09963; gapfilling)
H2O + NAD + Octadecanal <=> NADH + 2 H+ + ocdca (rxn09964; gapfilling)
H2O + NAD + octanal <=> NADH + 2 H+ + octanoate (rxn09975; gapfilling)
H2O + NAD + nonanal <=> NADH + 2 H+ + Nonanoate (rxn09977; gapfilling)
2 H2O + Pyruvate + Oxaloacetate + H+ <=> 3 O2 + Pimelate (rxn10008; gapfilling)
H2O + ATP + CO2 + AIR <=> ADP + Phosphate + 2 H+ + 5'-Phosphoribosyl-4-carboxy-5-aminoimidazole (rxn10053; gapfilling)
H2O + CMP + H+ <=> NH3 + UMP (rxn10054; gapfilling)
Undecaprenyl-diphospho-N-acetylmuramoyl--N-acetylglucosamine-L-ala-D-glu-meso-2-6-diaminopimeloyl-D-ala-D-ala <=> H+ + Bactoprenyl diphosphate + PeptidoglycansubunitofEscherichiacoli (rxn10076; gapfilling)
acyl-glycerophosphoethanolamine + Phospatidylglycerol (Ecoli) <=> Glycerophosphoethanolamine + acyl phosphatidylglycerol (rxn10085; gapfilling)
acyl-glycerophosphocholine + Phospatidylglycerol (Ecoli) <=> Glycerophosphocholine + acyl phosphatidylglycerol (rxn10086; gapfilling)
acyl-glycerophosphoglycerol + Phospatidylglycerol (Ecoli) <=> Glycerophosphoglycerol + acyl phosphatidylglycerol (rxn10087; gapfilling)
H2O + ATP + Cbl <=> Phosphate + PPi + Calomide (rxn10091; gapfilling)
H+ + phosphatidylserine (Ecoli) <=> CO2 + Phosphatidylethanolamine (Ecoli) (rxn10110; gapfilling)